Mitochondrial complexes inhibition leading to left ventricular function decrease via increased myocardial oxidative stress
Adverse outcome pathway 479, AOP-Wiki. Short name: Mitochondrial complexes inhibition leading to LV function decrease
OECD status: Under Development

Events in order:
1. Molecular initiating event: Inhibition, Mitochondrial Electron Transport Chain Complexes [molecular level]
2. Key event: Increase, Mitochondrial dysfunction [cellular level]
3. Key event: Increase, Oxidative Stress [molecular level]
4. Key event: Increase, Cell injury/death [cellular level]
5. Key event: Increase, Cardiac remodelling [tissue level]
6. Key event: Decrease, Cardiac contractility [organ level]
7. Adverse outcome: Decrease Left Ventricular function [organ level]

Causal links:
- Inhibition, Mitochondrial Electron Transport Chain Complexes leads to Increase, Mitochondrial dysfunction (adjacent)
- Increase, Mitochondrial dysfunction leads to Increase, Oxidative Stress (adjacent)
- Increase, Oxidative Stress leads to Increase, Cell injury/death (adjacent)
- Increase, Cell injury/death leads to Increase, Cardiac remodelling (adjacent)
- Increase, Cell injury/death leads to Decrease, Cardiac contractility (adjacent)
- Increase, Cardiac remodelling leads to Decrease Left Ventricular function (adjacent)
- Decrease, Cardiac contractility leads to Decrease Left Ventricular function (adjacent)

Known modulating factors:
Modulating Factor (MF) | Influence or Outcome | KER(s) involved
| |